# ALYREF-DDX39B-SARNP complex

Organism: Homo sapiens
Source: CORUM
Cell line: HeLa cells
Purification: coimmunoprecipitation
Reference: PMID 20844015

Subunits (3):
- ALYREF (Aly/REF export factor): THO complex subunit 4
- DDX39B (DExD-box helicase 39B): Spliceosome RNA helicase DDX39B
- SARNP (SAP domain containing ribonucleoprotein): SAP domain-containing ribonucleoprotein

Synonyms: ALY-UAP56-CIP29 complex
Functions: mRNA export from nucleus
